Reaction: L-Threonine + NADP+ <-> H+ + NADPH + L-2-Amino-3-oxobutanoate (SABIO-RK)

Pyrococcus horikoshii: L-threonine 3-dehydrogenase (EC 1.1.1.103), tdh (O58389). Source: Kinetic study of thermostable L-threonine dehydrogenase from an archaeon Pyrococcus horikoshii (PMID 16233775).
  NADP+ + L-Threonine => H+ + NADPH + L-2-Amino-3-oxobutanoate; rate law Sequential ordered Bi Bi; recombinant; pH 7.5, 65 °C; Km(L-Threonine) 0.000447 ± 4.1e-05 M, concentration(L-Threonine) 0.00015 to 0.01 M, Km(NADP+) 0.000689 ± 0.000108 M, unknown 0.00023 ± 3e-05 M, kcat/Km(NADP+) 6.033e+05 ± 1.217e+05 M^-1 s^-1, concentration(NADP+) 0.0003 to 0.002 M, kcat 415 ± 53 s^-1, Vmax 0.022 ± 0.002817 katal g^-1